A biochemical reaction

Equation
n UDP-D-galacturonate <=> n UDP + Pectin

Compounds
UDP (C00015, C9H14N2O12P2)
UDP-D-galacturonate (C00617, C15H22N2O18P2)
Pectin (C00714, (C26H36O24)n)

Substrate-product pairs
UDP / UDP-D-galacturonate (RC00005)

Pathways
Amino sugar and nucleotide sugar metabolism (map00520)
Metabolic pathways (map01100)

Name of this reaction: UDP-D-galacturonate:1,4-alpha-poly-D-galacturonate 4-alpha-D-galacturonosyltransferase
KEGG reaction R05191

Enzymes
polygalacturonate 4-alpha-galacturonosyltransferase (EC 2.4.1.43)

Orthologs
alpha-1,4-galacturonosyltransferase (GAUT, K13648): Arabidopsis GAUT6, GAUT11, GAUT10, LGT5, GAUT7, GAUT2, GAUT9, QUA1, GAUT1, GAUT3, GAUT4

Comment
Same as: R06278
